Organism: Acidothermus cellulolyticus (strain ATCC 43068 / DSM 8971 / 11B)

Sub-pathway: protein N(6)-(lipoyl)lysine from octanoyl-[acyl-carrier-protein]
Step 1 of 2: Octanoyltransferase, gene lipB (Acel_0927), UniProt A0LTE0, EC 2.3.1.181
  octanoyl-[ACP] + L-lysyl-[protein] = N(6)-octanoyl-L-lysyl-[protein] + holo-[ACP] + H(+) [RHEA:17665]
  Location: Cytoplasm
  Function: Catalyzes the transfer of endogenously produced octanoic acid from octanoyl-acyl-carrier-protein onto the lipoyl domains of lipoate-dependent enzymes. Lipoyl-ACP can also act as a substrate although octanoyl-ACP is likely to be the physiological substrate.
  Evidence for the pathway: by sequence model
Step 2 of 2: Lipoyl synthase, gene lipA (Acel_0926), UniProt A0LTD9, EC 2.8.1.8
  [[Fe-S] cluster scaffold protein carrying a second [4Fe-4S](2+) cluster] + N(6)-octanoyl-L-lysyl-[protein] + 2 oxidized [2Fe-2S]-[ferredoxin] + 2 S-adenosyl-L-methionine + 4 H(+) = [[Fe-S] cluster scaffold protein] + N(6)-[(R)-dihydrolipoyl]-L-lysyl-[protein] + 4 Fe(3+) + 2 hydrogen sulfide + 2 5'-deoxyadenosine + 2 L-methionine + 2 reduced [2Fe-2S]-[ferredoxin] [RHEA:16585]
  Cofactors: [4Fe-4S] cluster
  Location: Cytoplasm
  Evidence for the pathway: by sequence model

Pathway: protein lipoylation via endogenous pathway (protein modification) in Acidothermus cellulolyticus (strain ATCC 43068 / DSM 8971 / 11B).
